Piperonyl Butoxide
Cricetinae, Comparative Toxicogenomics Database, MeSH D010882

Interactions in context:
- Piperonyl Butoxide inhibits the reaction [tianeptine results in increased expression of GPT protein] (PMID 2818624)

Effects on cell and tissue processes:
- Piperonyl Butoxide inhibits the reaction [tianeptine results in increased protein modification process], in Liver (PMID 2818624)
